Reaction: H2O + Acetoin + 2,6-Dichloroindophenol <-> Acetate + Acetaldehyde + Reduced 2,6-dichlorophenolindophenol (SABIO-RK)
MetaNetX Reaction: MNXR132037

Pelobacter carbinolicus: acetoin dehydrogenase (EC 2.3.1.190), acoA (Q57102), acoB (Q57041), acoA (Q57102). Source: Purification and characterization of acetoin:2,6-dichlorophenolindophenol oxidoreductase, dihydrolipoamide dehydrogenase, and dihydrolipoamide acetyltransferase of the Pelobacter carbinolicus acetoin dehydrogenase enzyme system (PMID 1898934).
  - Acetoin + 2,6-Dichloroindophenol + H2O => Acetate + Reduced 2,6-dichlorophenolindophenol + Acetaldehyde; cofactor Thiamine diphosphate; rate law Michaelis-Menten; 30 °C; Km(Acetoin) 7.7e-06 M
  - 2,6-Dichloroindophenol + Acetoin + H2O => Acetate + Acetaldehyde + Reduced 2,6-dichlorophenolindophenol; cofactor Thiamine diphosphate; rate law Michaelis-Menten; 30 °C; Km(Thiamine diphosphate) 1.05e-05 M